Causal activity model. Organism: Mus musculus.

1. activity of Pianp [PMID 31511635]
   occurs in: Purkinje cell [PMID 31511635]
   is causally upstream of or within homeostasis of number of cells [PMID 31511635]
2. activity of Pianp [PMID 31511635]
   is causally upstream of or within gamma-aminobutyric acid signaling pathway [PMID 31511635]
3. activity of Pianp [PMID 31511635]
   is causally upstream of or within response to stress [PMID 31511635]
4. activity of Pianp [PMID 31511635]
   is causally upstream of or within visual learning [PMID 31511635]
5. activity of Pianp [PMID 31511635]
   is causally upstream of or within glutamate secretion [PMID 31511635]
6. activity of Pianp [PMID 31511635]
   is causally upstream of or within gene expression [PMID 31511635]
7. activity of Pianp [PMID 31511635]
   is causally upstream of or within cerebellum development [PMID 31511635]
8. activity of Pianp [PMID 31511635]
   is causally upstream of or within dentate gyrus development [PMID 31511635]
9. activity of Pianp [PMID 31511635]
   is causally upstream of or within social behavior [PMID 31511635]

Gene products: Pianp

Model: Pianp mouse PMID:31511635